APPBP2: pathway-derived functional interactions
Reactome functional interaction network. Organism: Homo sapiens.

APPBP2 inhibits (-) [inhibition] AR.